Trifolirhizin <=> (-)-Maackiain
KEGG reaction R07756

Equation:
Trifolirhizin <=> (-)-Maackiain

Compounds:
(-)-Maackiain (C10502, C16H12O5)
Trifolirhizin (C10538, C22H22O10)

Substrate-product pairs:
(-)-Maackiain / Trifolirhizin (RC00171)

Pathways:
Isoflavonoid biosynthesis (map00943)

Comment:
isoflavone glucoside glucosidase
